Pathway: L-methionine biosynthesis via de novo pathway
Organism: Salinibacter ruber (strain DSM 13855 / M31)

Class: Amino-acid biosynthesis

Sub-pathway: L-methionine from L-homocysteine (MetE route)
Step 1 of 1: 5-methyltetrahydropteroyltriglutamate--homocysteine methyltransferase, gene metE (SRU_1269), UniProt Q2S338, EC 2.1.1.14
  5-methyltetrahydropteroyltri-L-glutamate + L-homocysteine = tetrahydropteroyltri-L-glutamate + L-methionine [RHEA:21196]
  Cofactors: Zn(2+)
  Function: Catalyzes the transfer of a methyl group from 5-methyltetrahydrofolate to homocysteine resulting in methionine formation.
  Evidence for the pathway: by sequence model

Sub-pathway: O-acetyl-L-homoserine from L-homoserine
Step 1 of 1: Homoserine O-acetyltransferase, gene metXA (SRU_0480), UniProt Q2S5A6, EC 2.3.1.31
  L-homoserine + acetyl-CoA = O-acetyl-L-homoserine + CoA [RHEA:13701] PMID:28581482
  Location: Cytoplasm
  Function: Transfers an acetyl group from acetyl-CoA to L-homoserine, forming acetyl-L-homoserine.
  Evidence for the pathway: by sequence model
